Ccl21a
Organism: Mus musculus
Protein name: C-C motif chemokine 21a

Receptors in cell-cell communication lists:
1. Ccr7 (C-C chemokine receptor type 7): listed by Baccin 2020, Cain 2020, CellChatDB v2, CellTalkDB, NicheNet v1, OmniPath ligrecextra; CCL signalling; secreted signaling; KEGG: mmu04060; stimulation; Chemokine; secreted ligand; curators' verdict: correct; PMID 28611158, 10699158, 22221265, 9585422, 9507024, 22633458, 11970971, 16713569, 10488147
2. Cxcr3 (C-X-C chemokine receptor type 3): listed by Baccin 2020, Cain 2020, CellTalkDB, ConnectomeDB2025, NicheNet v1, OmniPath ligrecextra; stimulation; Chemokine; secreted ligand; curators' verdict: correct; PMID 10201891, 10556837, 11225989, 9653165, 26888559, 11907075
3. Ackr2 (Atypical chemokine receptor 2): listed by Baccin 2020, Cain 2020, CellTalkDB, NicheNet v1, OmniPath ligrecextra; predicted; stimulation; Chemokine; secreted ligand; curators' verdict: incorrect; PMID 10706668, 16713569
4. Ackr4 (Atypical chemokine receptor 4): listed by Baccin 2020, Cain 2020, CellChatDB v2, NicheNet v1, OmniPath ligrecextra; CCL signalling; secreted signaling; KEGG: mmu04060; stimulation; Chemokine; secreted ligand; curators' verdict: incorrect; PMID 10706668, 23341447, 22633458, 16713569
5. Adra2a (Alpha-2A adrenergic receptor): listed by NicheNet v1, OmniPath ligrecextra; predicted; PMID 32196115
6. Mtnr1a (Melatonin receptor type 1A): listed by NicheNet v1, OmniPath ligrecextra; predicted; PMID 32196115
7. Ackr3 (Atypical chemokine receptor 3): listed by NicheNet v1; predicted
8. Adora1 (Adenosine receptor A1): listed by NicheNet v1; predicted
9. Adora3 (Adenosine receptor A3): listed by NicheNet v1; predicted
10. Adra2b (Alpha-2B adrenergic receptor): listed by NicheNet v1; predicted
11. Adra2c (Alpha-2C adrenergic receptor): listed by NicheNet v1; predicted
12. Agtr2 (Type-2 angiotensin II receptor): listed by NicheNet v1; predicted
13. Aplnr (Apelin receptor): listed by NicheNet v1; predicted
14. Bdkrb1 (B1 bradykinin receptor): listed by NicheNet v1; predicted
15. Bdkrb2 (B2 bradykinin receptor): listed by NicheNet v1; predicted
16. C3ar1 (C3a anaphylatoxin chemotactic receptor): listed by NicheNet v1; predicted
17. C5ar1 (C5a anaphylatoxin chemotactic receptor 1): listed by NicheNet v1; predicted
18. Casr (Extracellular calcium-sensing receptor): listed by NicheNet v1; predicted
19. Ccr1 (C-C chemokine receptor type 1): listed by NicheNet v1; predicted
20. Ccr10 (C-C chemokine receptor type 10): listed by NicheNet v1; predicted
21. Ccr2 (C-C chemokine receptor type 2): listed by NicheNet v1; predicted
22. Ccr3 (Probable C-C chemokine receptor type 3): listed by NicheNet v1; predicted
23. Ccr4 (C-C chemokine receptor type 4): listed by NicheNet v1; predicted
24. Ccr5 (C-C chemokine receptor type 5): listed by NicheNet v1; predicted
25. Ccr6 (C-C chemokine receptor type 6): listed by NicheNet v1; predicted
26. Ccr8 (C-C chemokine receptor type 8): listed by NicheNet v1; predicted
27. Ccr9 (C-C chemokine receptor type 9): listed by NicheNet v1; predicted
28. Chrm2 (Muscarinic acetylcholine receptor M2): listed by NicheNet v1; predicted
29. Chrm4 (Muscarinic acetylcholine receptor M4): listed by NicheNet v1; predicted
30. Cnr1 (Cannabinoid receptor 1): listed by NicheNet v1; predicted
31. Cnr2 (Cannabinoid receptor 2): listed by NicheNet v1; predicted
32. Cxcr1 (C-X-C chemokine receptor type 1): listed by NicheNet v1; predicted
33. Cxcr2 (C-X-C chemokine receptor type 2): listed by NicheNet v1; predicted
34. Cxcr4 (C-X-C chemokine receptor type 4): listed by NicheNet v1; predicted
35. Cxcr5 (C-X-C chemokine receptor type 5): listed by NicheNet v1; predicted
36. Cxcr6 (C-X-C chemokine receptor type 6): listed by NicheNet v1; predicted
37. Drd2 (Dopamine receptor D2): listed by NicheNet v1; predicted
38. Drd3 (Dopamine receptor D3): listed by NicheNet v1; predicted
39. Drd4 (Dopamine receptor D4): listed by NicheNet v1; predicted
40. Fpr1 (N-formyl peptide receptor 1): listed by NicheNet v1; predicted
41. Fpr2 (Formyl peptide receptor 2): listed by NicheNet v1; predicted
42. G5E8D5: listed by OmniPath ligrecextra; PMID 32196115
43. Gabbr1 (Gamma-aminobutyric acid type B receptor subunit 1): listed by NicheNet v1; predicted
44. Gabbr2 (Gamma-aminobutyric acid type B receptor subunit 2): listed by NicheNet v1; predicted
45. Galr1 (Galanin receptor type 1): listed by NicheNet v1; predicted
46. Galr2 (Galanin receptor type 2): listed by NicheNet v1; predicted
47. Galr3 (Galanin receptor type 3): listed by NicheNet v1; predicted
48. Gper1 (G protein-coupled estrogen receptor 1): listed by NicheNet v1; predicted
49. Gpr17 (Uracil nucleotide/cysteinyl leukotriene receptor): listed by NicheNet v1; predicted
50. Gpr18 (N-arachidonyl glycine receptor): listed by NicheNet v1; predicted
51. Gpr55 (G protein-coupled receptor 55): listed by NicheNet v1; predicted
52. Grm2 (Metabotropic glutamate receptor 2): listed by NicheNet v1; predicted
53. Grm3 (Metabotropic glutamate receptor 3): listed by NicheNet v1; predicted
54. Grm4 (Metabotropic glutamate receptor 4): listed by NicheNet v1; predicted
55. Grm6 (Metabotropic glutamate receptor 6): listed by NicheNet v1; predicted
56. Grm7 (Metabotropic glutamate receptor 7): listed by NicheNet v1; predicted
57. Grm8 (Metabotropic glutamate receptor 8): listed by NicheNet v1; predicted
58. Hcar1 (Hydroxycarboxylic acid receptor 1): listed by NicheNet v1; predicted
59. Hcar2 (Hydroxycarboxylic acid receptor 2): listed by NicheNet v1; predicted
60. Hrh3 (Histamine H3 receptor): listed by NicheNet v1; predicted
61. Hrh4 (Histamine H4 receptor): listed by NicheNet v1; predicted
62. Htr1a (5-hydroxytryptamine receptor 1A): listed by NicheNet v1; predicted
63. Htr1b (5-hydroxytryptamine receptor 1B): listed by NicheNet v1; predicted
64. Htr1d (5-hydroxytryptamine receptor 1D): listed by NicheNet v1; predicted
65. Htr1f (5-hydroxytryptamine receptor 1F): listed by NicheNet v1; predicted
66. Htr5a (5-hydroxytryptamine receptor 5A): listed by NicheNet v1; predicted
67. Lpar1 (Lysophosphatidic acid receptor 1): listed by NicheNet v1; predicted
68. Lpar2 (Lysophosphatidic acid receptor 2): listed by NicheNet v1; predicted
69. Lpar3 (Lysophosphatidic acid receptor 3): listed by NicheNet v1; predicted
70. Lpar5 (Lysophosphatidic acid receptor 5): listed by NicheNet v1; predicted
71. Mchr1 (Melanin-concentrating hormone receptor 1): listed by NicheNet v1; predicted
72. Mtnr1b (Melatonin receptor type 1B): listed by NicheNet v1; predicted
73. Nmur1 (Neuromedin-U receptor 1): listed by NicheNet v1; predicted
74. Nmur2 (Neuromedin-U receptor 2): listed by NicheNet v1; predicted
75. Npbwr1 (Neuropeptides B/W receptor type 1): listed by NicheNet v1; predicted
76. Npy1r (Neuropeptide Y receptor type 1): listed by NicheNet v1; predicted
77. Npy2r (Neuropeptide Y receptor type 2): listed by NicheNet v1; predicted
78. Npy4r (Neuropeptide Y receptor type 4): listed by NicheNet v1; predicted
79. Npy5r (Neuropeptide Y receptor type 5): listed by NicheNet v1; predicted
80. Oprd1 (Delta-type opioid receptor): listed by NicheNet v1; predicted
81. Oprk1 (Kappa-type opioid receptor): listed by NicheNet v1; predicted
82. Oprl1 (Nociceptin receptor): listed by NicheNet v1; predicted
83. Oprm1 (Mu-type opioid receptor): listed by NicheNet v1; predicted
84. Oxgr1 (2-oxoglutarate receptor 1): listed by NicheNet v1; predicted
85. P2ry12 (P2Y purinoceptor 12): listed by NicheNet v1; predicted
86. P2ry13 (P2Y purinoceptor 13): listed by NicheNet v1; predicted
87. P2ry14 (P2Y purinoceptor 14): listed by NicheNet v1; predicted
88. P2ry4 (P2Y purinoceptor 4): listed by NicheNet v1; predicted
89. Ptgdr2 (Prostaglandin D2 receptor 2): listed by NicheNet v1; predicted
90. Ptger3 (Prostaglandin E2 receptor EP3 subtype): listed by NicheNet v1; predicted
91. Rxfp3 (Relaxin-3 receptor 1): listed by NicheNet v1; predicted
92. Rxfp4 (Relaxin-3 receptor 2): listed by NicheNet v1; predicted
93. S1pr1 (Sphingosine 1-phosphate receptor 1): listed by NicheNet v1; predicted
94. S1pr2 (Sphingosine 1-phosphate receptor 2): listed by NicheNet v1; predicted
95. S1pr3 (Sphingosine 1-phosphate receptor 3): listed by NicheNet v1; predicted
96. S1pr4 (Sphingosine 1-phosphate receptor 4): listed by NicheNet v1; predicted
97. S1pr5 (Sphingosine 1-phosphate receptor 5): listed by NicheNet v1; predicted
98. Sstr1 (Somatostatin receptor type 1): listed by NicheNet v1; predicted
99. Sstr2 (Somatostatin receptor type 2): listed by NicheNet v1; predicted
100. Sstr3 (Somatostatin receptor type 3): listed by NicheNet v1; predicted
101. Sstr4 (Somatostatin receptor type 4): listed by NicheNet v1; predicted
102. Sstr5 (Somatostatin receptor type 5): listed by NicheNet v1; predicted
103. Sucnr1 (Succinate receptor 1): listed by NicheNet v1; predicted
104. Tas2r108: listed by NicheNet v1; predicted
105. Tas2r114 (Taste receptor type 2 member 114): listed by NicheNet v1; predicted
106. Tas2r118: listed by NicheNet v1; predicted
107. Tas2r119 (Taste receptor type 2 member 119): listed by NicheNet v1; predicted
108. Tas2r120 (Taste receptor type 2 member 120): listed by NicheNet v1; predicted
109. Tas2r121: listed by NicheNet v1; predicted
110. Tas2r126: listed by NicheNet v1; predicted
111. Tas2r130: listed by NicheNet v1; predicted
112. Tas2r135 (Taste receptor type 2 member 135): listed by NicheNet v1; predicted
113. Tas2r136 (Taste receptor type 2 member 136): listed by NicheNet v1; predicted
114. Tas2r137: listed by NicheNet v1; predicted
115. Tas2r138: listed by NicheNet v1; predicted
116. Tas2r139: listed by NicheNet v1; predicted
117. Tas2r140 (Taste receptor type 2 member 140): listed by NicheNet v1; predicted
118. Tas2r144: listed by NicheNet v1; predicted